pemetrexed
Type: synthetic organic, approved drug

Targets:
1. dihydrofolate reductase [DHFR] (inhibitor, inhibition; pKi 8.1; human; PMID 16078850, 9762351)
2. phosphoribosylglycinamide formyltransferase, phosphoribosylglycinamide synthetase, phosphoribosylaminoimidazole synthetase [Gart] (inhibitor, inhibition; pKi 5.0; mouse; PMID 9762351)
3. thymidylate synthetase [TYMS] (inhibitor, inhibition; pKi 7.0; human; PMID 9762351)